Organism: Ligilactobacillus salivarius (strain UCC118) (Lactobacillus salivarius)

Member: Glycogen synthase, gene glgA (LSL_1291), UniProt Q1WSN1, EC 2.4.1.21
  [(1->4)-alpha-D-glucosyl](n) + ADP-alpha-D-glucose = [(1->4)-alpha-D-glucosyl](n+1) + ADP + H(+) [RHEA:18189]
  Function: Synthesizes alpha-1,4-glucan chains using ADP-glucose.
  Evidence for the pathway: by sequence model
Member: 1,4-alpha-glucan branching enzyme GlgB, gene glgB (LSL_1294), UniProt Q1WSM8, EC 2.4.1.18
  Transfers a segment of a (1->4)-alpha-D-glucan chain to a primary hydroxy group in a similar glucan chain.
  Evidence for the pathway: by sequence model
Member: Glucose-1-phosphate adenylyltransferase, gene glgC (LSL_1293), UniProt Q1WSM9, EC 2.7.7.27
  alpha-D-glucose 1-phosphate + ATP + H(+) = ADP-alpha-D-glucose + diphosphate [RHEA:12120]
  Evidence for the pathway: by sequence model

Pathway: glycogen biosynthesis (glycan biosynthesis) in Ligilactobacillus salivarius (strain UCC118) (Lactobacillus salivarius).
